Col5a3 (MGI:MGI:1858212)
Organism: Mus musculus
Type: Gene Ontology causal activity model

Annotated activities:
- Col5a3 has heparin binding [direct assay: PMID 15908193]
- Col5a3 acts causally upstream of or within cell-matrix adhesion [direct assay: PMID 15908193]
- Col5a3 acts causally upstream of or within extracellular matrix organization [sequence similarity: PMID 10722718]
- Col5a3 has structural molecule activity [sequence similarity: PMID 10722718]
Other statements:
- Col5a3 (part of collagen type V trimer) [direct assay: PMID 15908193]